Ubr3: innate immunity interactions
Curated in InnateDB. Organism: Mus musculus.

- Complex of 291 interactors (physical association; G3bp1 rna, Mug1 rna, Sepsecs rna, Kif24 rna, Rtn3 rna, Tmem210 rna, Bpifb5 rna, Bcas1 rna, Mamld1 rna, 4933411K16Rik rna, Mfge8 rna, Tead3 rna, Cope rna, P4htm rna, Dnttip1 rna, Rab11fip2 rna, Dnajc10 rna, Src rna, Fbxo28 rna, Fstl4 rna, Mrpl15 rna, Zc3h10 rna, Mob3b rna, Mt4 rna, Bdkrb1 rna, Hmox1 rna, 6030452D12Rik rna, Ubr3 rna, Ikbke rna, Ctnna1 rna, Dcaf7 rna, Kndc1 rna, Camk1g rna, Dcaf5 rna, Hira rna, Ranbp2 rna, Kpnb1 rna, Mink1 rna, BC025446 rna, 1700019G17Rik rna, Ddx17 rna, Taar9 rna, Pgf rna, Mapk8ip2 rna, Rps2 rna, Slc25a4 rna, Chid1 rna, Slc25a1 rna, Pycrl rna, Tmprss3 rna, Gm6460 rna, Draxin rna, Tnxb rna, Fus rna, Rangap1 rna, Stk17b rna, Gtpbp6 rna, Fgfr4 rna, Miox rna, 2310061C15Rik rna, Tnrc6c rna, Nlrc5 rna, Epn1 rna, Dlst rna, Neu1 rna, Asb13 rna, Rere rna, Luc7l2 rna, Srsf1 rna, Ccnc rna, Ebf4 rna, Chd4 rna, Mknk2 rna, Hadh rna, Scarf2 rna, 2310036O22Rik rna, Acsf2 rna, Cxcr4 rna, Ddi2 rna, Mtch2 rna, Zfp692 rna, Ifngr2 rna, March6 rna, Rundc3a rna, Snhg3 rna, Kpna2 rna, Sox15 rna, BC005537 rna, Hdac10 rna, Pcsk7 rna, Npm3 rna, Pfkl rna, Gabarap rna, Serpina10 rna, Ddx51 rna, Sdk2 rna, Csnk1g2 rna, Pi4ka rna, Rnf115 rna, Sumo3 rna, Gnpat rna, Masp2 rna, Tbrg4 rna, Vamp2 rna, Sdf2l1 rna, Alg9 rna, Cth rna, Parvg rna, Tssk5 rna, Sh3rf1 rna, Zranb2 rna, Sec24c rna, Recql5 rna, Psmd6 rna, Parl rna, Rsl24d1 rna, Rnf5 rna, Mdn1 rna, Rab4b rna, Rexo1 rna, Thumpd3 rna, Atp13a2 rna, Pou2af1 rna, Timm23 rna, Chd3 rna, Tmbim6 rna, Ifrd2 rna, Srsf5 rna, Gnas rna, Smg5 rna, Hnrnpab rna, Mal rna, Pex19 rna, Srpr rna, Rnf4 rna, Olfr1163 rna, Traf2 rna, Bap1 rna, Aspa rna, Shisa5 rna, Acaca rna, Ddx50 rna, Olfr684 rna, Rbx1 rna, Coq6 rna, Dtnb rna, Eif4g1 rna, Morc2a rna, Opn5 rna, Anapc2 rna, Lrrc33 rna, Rabggtb rna, Pdia6 rna, Tcf3 rna, Glt8d1 rna, Wdr61 rna, Inhbb rna, Adnp2 rna, Ilf3 rna, Ubp1 rna, Ranbp3 rna, R3hdm1 rna, Mcm7 rna, Xrn2 rna, Hiat1 rna, Mcm4 rna, Pa2g4 rna, P2rx4 rna, Dand5 rna, Slc29a1 rna, Elovl1 rna, Ccna2 rna, Rbm38 rna, Dtymk rna, Appbp2 rna, ORF61 rna, Mef2d rna, Mkrn1 rna, Tkt rna, Ddx49 rna, Dgkz rna, Amy1 rna, Nat10 rna, Ankzf1 rna, Cabin1 rna, Ptp4a2 rna, Lactb2 rna, Pml rna, Imp3 rna, Polr2d rna, Bst2 rna, Emd rna, 2010204K13Rik rna, D4Wsu53e rna, Lrrc71 rna, Rcl1 rna, Arhgap23 rna, Ahcy rna, Bhlhe40 rna, Cyb5r1 rna, Bag3 rna, Ivns1abp rna, Lphn1 rna, Ak2 rna, Spcs3 rna, Tug1 rna, Nedd8 rna, B4galt1 rna, Pitpnm2 rna, 2410001C21Rik rna, Actc1 rna, Rasal1 rna, Rnf123 rna, TDPOZ1 rna, 1300001I01Rik rna, Xrcc6bp1 rna, Rer1 rna, Cyb5b rna, Pcnp rna, Stmn1 rna, Nup62 rna, Gna11 rna, Ncapd2 rna, Dpp7 rna, Vipas39 rna, Arfgap1 rna, Cd72 rna, Mll2 rna, Klhdc2 rna, Mll3 rna, Rmnd1 rna, 2810008D09Rik rna, Wdr77 rna, Slc35c2 rna, Tlk2 rna, Pdcd6 rna, Irf3 rna, Rgl2 rna, Rrnad1 rna, Clk1 rna, BC005624 rna, Zcchc17 rna, Fermt3 rna, Dync1li1 rna, Ing4 rna, Ace rna, Mettl22 rna, Tef rna, Dnaja3 rna, Pafah1b3 rna, Pdcd11 rna, Atp2a1 rna, Sall1 rna, Ctsa rna, Atg4d rna, Rbm6 rna, Slc25a12 rna, Psmb7 rna, Dctn2 rna, Ino80 rna, Chtop rna, Fbxl3 rna, Bmi1 rna, Csnk1d rna, Arl1 rna, Clcn4-2 rna, Tuba3a rna, Oxct1 rna, Trim25 rna, Tbc1d23 rna, Pnp rna, Mbtd1 rna, Trim11 rna, Akt3 rna, Kif1c rna, Prpsap1 rna, Smap2 rna, Larp1 rna, Olfr456 rna, Supt4h1 rna, Spata2 rna, Uhrf1bp1l rna, Sae1 rna). rna immunoprecipitation, B cell, spleen, PMID 23553835